# Interleukin-25 complex
Organism: Homo sapiens
Complex Portal accession: CPX-9306
Also called: IL25 complex; IL17E complex
Assembly: Homodimer

A member of the IL17 family which consists of six structurally related cytokines: IL17A (CPX-9301), IL17B (CPX-9302), IL17C (CPX-9305), IL17D, IL25 (this complex) and IL17F (CPX-9303). IL17 is expressed by CD4+ type 17 helper cells, the Tc17 subset of CD8+ cells, as well as innate-acting gamma-delta T cells, natural killer T cells and TCR-beta+ natural Th17 cells. Unrestrained IL17 signalling is associated with autoimmune diseases and cancer progression, but it is also crucial for protection from fungal and bacterial infections, including the commensal Candida albicans and Klebsiella pneumoniae. Both IL25 and IL17B promote IL33-driven (O95760) type 2 immune responses, but perform contradictory roles in colitis; IL25 is pathogenic and IL17B is protective. IL17B is thought to inhibit IL25 binding to IL17RA:IL17RB expressed on epithelial cells thereby limiting IL25 induced IL6 production by colonic epithelial cells. IL25 expression is up-regulated in skin inflammatory diseases such as psoriasis and atopic and contact dermatitis.

Properties: IL25 is a 21.49 kDa, 177 amino acid glycoprotein. IL25 and IL17B mediate their effects utilising the same receptor (IL17RA:IL17RB). Each protein chain of the dimer consists of two beta-hairpins Strands 1 and 2 of each molecule form the external beta-hairpin, and strands 3 and 4 the internal beta-hairpin which forms a major part of the dimer interface. The unstructured N-terminal region of one chain is tethered to the second beta-hairpin of the adjacent chain by two conserved interchain disulphide bonds.

Gene Ontology: T-helper 17 type immune response (GO:0072538); extracellular space (GO:0005615); interleukin-17 receptor activity (GO:0030368)

Components:
1. IL25 (Interleukin-25, UniProt Q9H293), 2 copies

Disease: Inflammatory bowel disease [EFO:0003767]: A spectrum of small and large bowel inflammatory diseases of unknown etiology. It includes Crohn's disease, ulcerative colitis, and colitis of indeterminate type. IL-17RB and IL-25 are associated with an increased risk of ulcerative colitis.
Reactome: R-HSA-448361
Evidence: biological system reconstruction evidence based on inference from background scientific knowledge used in manual assertion (ECO:0005547)
References: PMID 28254169, PMID 31745337, PMID 30738055, PMID 38045694, PMID 33485651